Regulated entity: Pyrimidine_nucleotide_metabolic_process
Type: phenotype
Organism: Homo sapiens
Identifier: SIGNOR-PH85

Curated causal relations that act on it:
1. UMPS (Uridine 5'-monophosphate synthase) up-regulates Pyrimidine_nucleotide_metabolic_process (phenotype) (indirect).
  Evidence (PMID 26059768): The bifunctional enzyme UMP synthase leads to the synthesis of uridine 5′-monophosphate (UMP). UMP could be considered one of the hub molecules in pyrimidine metabolism because it is the precursor of other pyrimidine nucleotides.